Btc (MGI:MGI:99439)
Organism: Mus musculus
Type: Gene Ontology causal activity model

Annotated activities:
- Btc acts causally upstream of or within negative regulation of apoptotic process [direct assay: PMID 18656477]
- Btc acts causally upstream of or within positive regulation of mitotic nuclear division [sequence similarity: PMID 11004502]
- Btc acts causally upstream of or within positive regulation of cell population proliferation [genetic interaction: PMID 18656477]
Other statements:
- Btc (located in membrane) [sequence similarity: PMID 11004502]